Organism: Mus musculus
Source: TRRUST v2
Content: regulatory links found by sentence-based text mining and checked by hand

Activated targets (1):
- Mesp2 (mesoderm posterior 2): PMID 23465881

Repressed targets (1):
- Lfng (LFNG O-fucosylpeptide 3-beta-N-acetylglucosaminyltransferase): PMID 16342160

Transcription factor: Hes7 (hes family bHLH transcription factor 7)
